Organism: Hydrogenovibrio crunogenus (strain DSM 25203 / XCL-2) (Thiomicrospira crunogena)

Sub-pathway: ADP-L-glycero-beta-D-manno-heptose from D-glycero-beta-D-manno-heptose 7-phosphate
Step 1 of 4: Bifunctional protein HldE, gene hldE (Tcr_0505), UniProt Q31IC2, EC 2.7.1.167, 2.7.7.70
  D-glycero-beta-D-manno-heptose 7-phosphate + ATP = D-glycero-beta-D-manno-heptose 1,7-bisphosphate + ADP + H(+) [RHEA:27473]
  D-glycero-beta-D-manno-heptose 1-phosphate + ATP + H(+) = ADP-D-glycero-beta-D-manno-heptose + diphosphate [RHEA:27465]
  Function: Catalyzes the phosphorylation of D-glycero-D-manno-heptose 7-phosphate at the C-1 position to selectively form D-glycero-beta-D-manno-heptose-1,7-bisphosphate.
  Function: Catalyzes the ADP transfer from ATP to D-glycero-beta-D-manno-heptose 1-phosphate, yielding ADP-D-glycero-beta-D-manno-heptose.
  Evidence for the pathway: by sequence model
Step 3 of 4: Bifunctional protein HldE, gene hldE (Tcr_0505), UniProt Q31IC2, EC 2.7.1.167, 2.7.7.70
  D-glycero-beta-D-manno-heptose 7-phosphate + ATP = D-glycero-beta-D-manno-heptose 1,7-bisphosphate + ADP + H(+) [RHEA:27473]
  D-glycero-beta-D-manno-heptose 1-phosphate + ATP + H(+) = ADP-D-glycero-beta-D-manno-heptose + diphosphate [RHEA:27465]
  Evidence for the pathway: by sequence model
Step 4 of 4: ADP-L-glycero-D-manno-heptose-6-epimerase, gene hldD (Tcr_1517), UniProt Q31FG4, EC 5.1.3.20
  ADP-D-glycero-beta-D-manno-heptose = ADP-L-glycero-beta-D-manno-heptose [RHEA:17577]
  Cofactors: NADP(+)
  Function: Catalyzes the interconversion between ADP-D-glycero-beta-D-manno-heptose and ADP-L-glycero-beta-D-manno-heptose via an epimerization at carbon 6 of the heptose.
  Evidence for the pathway: by sequence model

Pathway: ADP-L-glycero-beta-D-manno-heptose biosynthesis (nucleotide-sugar biosynthesis) in Hydrogenovibrio crunogenus (strain DSM 25203 / XCL-2) (Thiomicrospira crunogena).
